Relations of Homo sapiens LGALS2 in Comparative Toxicogenomics Database, through Pathway Commons

LGALS2 is affected by 17beta-estradiol [PMID 31614463]; 2,3,7,8-tetrachlorodibenzodioxine [PMID 20106945, 21632981, 26238291]; Arsenic Trioxide [PMID 19128835]; Zinc deficiency [PMID 18356318]; aflatoxin B1 [PMID 21641981]; aristolochic acid A [PMID 33212167]; benzene [PMID 20036648]; benzo[a]pyrene [PMID 20106945, 21632981, 22316170, 26238291, 27901495]; birabresib [PMID 35486664]; bis(2-ethylhexyl) phthalate [PMID 28412506]; bisphenol A [PMID 30903817]; bortezomib [PMID 17659339]; caffeine [PMID 35688186]; copper(II) sulfate [PMID 19549813]; cyclosporin A [PMID 20106945, 21632981, 25562108]; dicrotophos [PMID 28302478]; hydralazine [PMID 17183730]; hydrogen peroxide [PMID 20044591]; lipopolysaccharide [PMID 18192897]; nickel atom [PMID 24768652, 25583101]; pinostrobin [PMID 37777166]; poly(ethylene glycol) [PMID 24888373]; propanal [PMID 26079696]; quercetin [PMID 21632981]; silicon dioxide [PMID 25895662].
LGALS2 is affected by sodium arsenite [PMID 29301061]; triclosan [PMID 30510588]; urethane [PMID 28818685]; valproic acid [PMID 17183730].